Relations of Homo sapiens CTDSP2 in HumanCyc, through Pathway Commons
These relations were computed from reaction records, so a cited paper may support only one of the underlying steps.

CTDSP2 catalyses a step that precedes the step catalysed by GALNT1 [PMID 7592619, 8690719]; GALNT10; GALNT11; GALNT12; GALNT13; GALNT14; GALNT15; GALNT16; GALNT17; GALNT18; GALNT2; GALNT3; GALNT4; GALNT5; GALNT6; GALNT7; GALNT8; GALNT9; GALNTL6; OGT [PMID 2137449]; SELENOO [PMID 30270044].